MNXR179805: R_leucocyanidin_2_oxoglutarate_oxygen_oxidoreductase

Reaction: 2-oxoglutarate + (2R,3S,4S)-3,4-leucopelargonidin + O2 = Pelargonidin + CO2 + succinate + H2O
Not balanced or not checked.

The same reaction in each source database:
- ModelSEED rxn31448 (R_leucocyanidin_2_oxoglutarate_oxygen_oxidoreductase; R_R04276_c): O2 + 2-Oxoglutarate + cis-3,4-Leucopelargonidin = H2O + CO2 + Succinate + 3 H+ + Pelargonidin
